unm_swuv40a (ZFIN:ZDB-GENE-150729-34)
GO-CAM causal activity model. Organism: Danio rerio.

Annotated activities:
- ZDB-GENE-150729-34 acts causally upstream of or within digestive tract development [PMID 25824031]
- ZDB-GENE-150729-34 acts causally upstream of or within liver development [PMID 25824031]